OptFlux repository model iAbaylyiV4: L-threonine degradation I
Organism: Acinetobacter baylyi ADP1
2 reactions and 2 genes.
The model file names no subsystems; reactions are grouped by the subsystem or pathway that their identifiers have in BiGG, VMH, KEGG or MetaCyc, so a group may be only a fragment of its pathway.

1. propionate kinase
   propionate + atp ⇌ propionyl-p + adp  (cytosol)
   Genes: ACIAD_RS02460

2. phosphate acetyltransferase
   propionyl-p + coenzyme a ⇌ phosphate + propionyl-coa  (cytosol)
   Genes: pta